Pathway figure: Components of canonical hippo signaling pathway
Paper: Research progress on myocardial regeneration: what is new?. Chong Du, et al. Chin Med J (Engl). 2020 Mar 20;133(6):716-723. PMC7190223, F1
Text mining of the figure suggests these Homo sapiens genes: SAV1, MST1, LATS1, LATS2

Caption: The components of canonical hippo signaling pathway. YAP/TAZ, the terminal effectors of hippo pathway, enter the nucleus and promote gene expression by binding to transcription factors such as TEAD. Activation of hippo pathway prevents YAP from entering nucleus by phosphorylation (P) and inhibits cardiomyocyte proliferation. Ischemia/reperfusion and pressure load have been known to activate the pathway, while miRNA-302-367 inhibit it. miRNA: microRNA; MST1/2: mammalian sterile 20-like kinases 1/2; SAV1: Salvador homolog 1; LATS1/2: large tumor suppressor kinase 1/2; MOB1: Mps one binder kinase activator-like 1; YAP: Yes-associated protein; TAZ: transcriptional coactivator with PDZ-binding motif; TEAD: Transcriptional enhanced associate domain.
